# References for The ComC DNA Uptake Competence (ComC) Family (TC 9.A.21)

Krüger, N.J. and K. Stingl. (2011). Two steps away from novelty--principles of bacterial DNA uptake. Mol. Microbiol. 80: 860-867.
Porstendörfer, D., Gohl, O., Mayer, M., Averhoff, B. (2000). ComP, a Pilin-Like Protein Essential for Natural Competence in Acinobacter sp. Strain BD413: Regulation, Modification, and Cellular Localization. J. Bacteriol. 182: 3673-3680.
Ryll, R.R., Rudel, T., Scheuerptlng, I., Barten, R., and T.F. Meyer (1997). PilC of Neisseria meningitidis is involved in class II pilus formation and restores pilus assembly, natual transformation, competence and adhesion to epithelial cells in PilC-deficient gonococci. Mol. Microbiol. 23: 879-892.
Siryaporn, A., S.L. Kuchma, G.A. O''Toole, and Z. Gitai. (2014). Surface attachment induces Pseudomonas aeruginosa virulence. Proc. Natl. Acad. Sci. USA 111: 16860-16865.